NADH repair

Organism: Homo sapiens
Source: HumanCyc (Pathway Commons 12) PWY-6938

Steps in order:

1. NADH + H2O → (R)-NADHX
Equation: NADH + H2O => (R)-NADHX
Takes place in: cytosol
Enzyme or catalyst: GAPDH
Studies in the 1950s have shown that glyceraldehyde 3-phosphate dehydrogenase slowly catalyzes the formation of a hydrated form of NADH, called nadhx, from NADH. The equilibrium of this hydration reaction is in favor (100/1) of the hydrated form (PMID 3061454), making the reaction virtually irreversible (PMID 21994945).
Where:
  GAPDH = complex of 4 glyceraldehyde-3-phosphate dehydrogenase monomer (GAPDH)
Next: step 2

2. (R)-NADHX → (S)-NADHX
Equation: (R)-NADHX => (S)-NADHX
Takes place in: cytosol
Enzyme or catalyst: AI-BP (NAXE); activated by ammonium; activated by K+ (EC 5.1.99.-)
Evidence (PubMed): 21994945
Next: step 4

3. NADH + H2O → (S)-NADHX
Equation: NADH + H2O => (S)-NADHX
Takes place in: cytosol
Enzyme or catalyst: GAPDH
Studies in the 1950s have shown that glyceraldehyde 3-phosphate dehydrogenase slowly catalyzes the formation of a hydrated form of NADH, called nadhx, from NADH. The equilibrium of this hydration reaction is in favor (100/1) of the hydrated form (PMID 3061454), making the reaction virtually irreversible (PMID 21994945).
Next: step 4

4. ATP + (S)-NADHX → ADP + NADH + phosphate + H+
Equation: ATP + (S)-NADHX => NADH + H+ + ADP + phosphate
Takes place in: cytosol
Enzyme or catalyst: ATP-dependent NAD(P)H-hydrate dehydratase (NAXD) (EC 4.2.1.93)
Evidence (PubMed): 21994945

Participating genes (3): GAPDH, NAXD, NAXE